SEED subsystem: Ribonucleotide reduction

Variant codes:
1. RNR of any kind is present
-1. No any RNR enzyme

==============
Rodionov DA, Gelfand MS. Identification of a bacterial regulatory system for ribonucleotide reductases by phylogenetic profiling. Trends Genet. 2005 Jul;21(7):385-9.
PMID: 15949864